TPS2 (SGD:S000002481)
Organism: Saccharomyces cerevisiae S288C
Type: Gene Ontology causal activity model

Annotated activities:
- TPS2 acts in trehalose biosynthetic process [mutant phenotype: PMID 8203161]
- TPS2 acts in positive regulation of autophagy (part of cellular response to nitrogen starvation) [mutant phenotype: PMID 32240040]
- TPS2 acts in trehalose metabolic process [mutant phenotype: PMID 9837904]
- TPS2 has trehalose-phosphatase activity [mutant phenotype: PMID 8444170]
Other statements:
- TPS2 (located in mitochondrion) [high throughput direct assay: PMID 16823961]
- TPS2 (part of alpha,alpha-trehalose-phosphate synthase complex (UDP-forming)) [physical interaction: PMID 9837904]
- alpha,alpha-trehalose-phosphate synthase complex (UDP-forming)